Relations of Homo sapiens MALL in Comparative Toxicogenomics Database, through Pathway Commons
This database curates links between chemicals and genes. Its gene-to-gene pairs are inferred by rule, often only because both genes are linked to the same chemical, so the cited papers may not show a direct effect.

MALL has its expression controlled by INS [PMID 28628672].
MALL is affected by 17beta-estradiol [PMID 19619570, 19698761, 31614463]; 2,3,7,8-tetrachlorodibenzodioxine [PMID 19619570, 19901195, 32109520]; 2-palmitoylglycerol [PMID 37199045]; 3-isobutyl-1-methyl-7H-xanthine [PMID 28628672]; CGP 52608 [PMID 28238834]; Dasatinib [PMID 20579391]; Lactic Acid [PMID 30851411]; N(alpha)-methyl-L-tryptophan [PMID 31054353]; Resveratrol [PMID 23557933]; Selenium [PMID 19244175]; afimoxifene [PMID 19698761, 19901195]; arsenite(3-) [PMID 23974009]; benzo[a]pyrene [PMID 27901495]; bis(2-ethylhexyl) phthalate [PMID 31163220]; bisphenol A [PMID 22576693, 28628672, 32156529]; butanal [PMID 26079696]; cadmium atom [PMID 21120746]; calcitriol [PMID 16002434]; cobalt dichloride [PMID 19320972, 19376846]; deoxynivalenol [PMID 31863870]; dexamethasone [PMID 28628672]; dioxygen [PMID 26516004]; folic acid [PMID 17320366]; fonofos [PMID 22847954]; indometacin [PMID 28628672].
MALL is affected by irinotecan [PMID 15956246]; iron dichloride [PMID 35984750]; parathion [PMID 22847954]; sodium arsenite [PMID 34032870]; terbufos [PMID 22847954].
MALL is in a complex with RORA.